Organism: Mus musculus
Source: miRTarBase
Content: experimentally tested microRNA to target interactions; genes are those of the organism named

Repressed targets with strong evidence (2):
- Fgfr3 (fibroblast growth factor receptor 3): Luciferase reporter assay, Western blotting, Immunoprecipitaion (IP), Immunofluorescence, qRT-PCR, In situ hybridization, Flow cytometry; PMID 32060985
- Kcnq1ot1 (KCNQ1 overlapping transcript 1): Luciferase reporter assay, Western blotting, Immunoprecipitaion (IP), Immunohistochemistry (IHC), qRT-PCR, In situ hybridization, Flow cytometry; PMID 32060985

microRNA: mmu-miR-701-3p
